CTP biosynthesis via de novo pathway in Streptococcus mutans serotype c (strain ATCC 700610 / UA159)

Class: Pyrimidine metabolism

Sub-pathway: UDP from UMP (UMPK route)
Step 1 of 1: Uridylate kinase, gene pyrH (SMU_1625), UniProt Q8DSY1, EC 2.7.4.22
  UMP + ATP = UDP + ADP [RHEA:24400]
  Regulation: Allosterically activated by GTP. Inhibited by UTP.
  Location: Cytoplasm
  Evidence for the pathway: by sequence model

Sub-pathway: CTP from UDP
Step 2 of 2: CTP synthase, gene pyrG (SMU_97), UniProt Q8DWG1, EC 6.3.4.2
  UTP + L-glutamine + ATP + H2O = CTP + L-glutamate + ADP + phosphate + 2 H(+) [RHEA:26426]
  L-glutamine + H2O = L-glutamate + NH4(+) [RHEA:15889]
  UTP + NH4(+) + ATP = CTP + ADP + phosphate + 2 H(+) [RHEA:16597]
  Regulation: Allosterically activated by GTP, when glutamine is the substrate; GTP has no effect on the reaction when ammonia is the substrate. The allosteric effector GTP functions by stabilizing the protein conformation that binds the tetrahedral intermediate(s) formed during glutamine hydrolysis. Inhibited by the product CTP, via allosteric rather than competitive inhibition.
  Function: Catalyzes the ATP-dependent amination of UTP to CTP with either L-glutamine or ammonia as the source of nitrogen. Regulates intracellular CTP levels through interactions with the four ribonucleotide triphosphates.
  Evidence for the pathway: by sequence model
